Molecular pathways implicated in the neuroprotective effects of bile acids in neurodegenerative disease models
Bile Acids in Neurodegenerative Disorders. Hayley D. Ackerman, et al. Front Aging Neurosci. 2016;8:263. PMC5118426, F2

Molecular pathways implicated in the neuroprotective effects of bile acids in neurodegenerative disease models. Despite the relatively large structurally related group of bile acids, relatively few have been studied in neurodegenerative disorders. A major focus has been on apoptotic pathways and the PI3 kinase and AKT signaling pathway. Surprisingly, the primary signaling pathways through which bile acids act, TGR5, FXR, and FXR/RXR have received essentially no attention (designated by “?”), despite that retinoic acid is known to be a potent neurotrophic molecule.
